Text mining of the figure suggests these Homo sapiens genes: SMAD2, SMAD4, MDM2, SMAD3

Caption: Coregulation of gene transcription by p53 and Smad complexes. In the absence of cellular stress p53 is maintained at a low concentration by its negative regulator MDM2 [, , ]. MDM2 acts to poly-ubiquitinate p53, which targets the tumour suppressor to the proteasome for degradation. In response to DNA damage p53 is phosphorylated at defined Ser/Thr residues resulting in its stabilisation and dissociation from MDM2 []. In addition signalling via the Ras/MAPK pathway CK1δ/ε can also result in the activating phosphorylation of p53 []. Activated wild-type p53 can act synergistically with Smads to increase the transcription of a subset of genes for example, p21, PAI-1 [, ]. The model depicted was originally proposed by Piccolo and colleagues and elegantly demonstrates how p53 and Smads may interact [–]. For synergism to occur, the target gene must possess both a DNA-SBE and a p53 response element (RE) to which the activated Smad complex and p53 bind respectively. Once bound at their respective sequences a direct interaction between Smads and p53 may occur in which the N-terminal MH1 domain of Smads2/3 binds the N-terminal transactivational domain (TA) of p53 [–]. Association within the gene promoter acts to maximally induce gene transcription.
Paper: Crosstalk between p53 and TGF-β Signalling. Rebecca Elston, et al. J Signal Transduct. 2012;2012:294097. PMC3321553, F2
Pathway figure: Coregulation of gene transcription by p53 and Smad complexes
